Possible Homo sapiens genes, matched automatically to the figure's text: SYK, MAPK1, LAT, GRB2, PLCG1
Possible Mus musculus genes, matched automatically to the figure's text: Syk, Mapk1, Lat, Grb2, Plcg1

Caption: Emodin might stop mast cells from getting activated by FceRI. The activation of Syk, a receptor-proximal tyrosine kinase, happens when FceRI comes into contact with the right antigen. A protein called NTAL, which acts as an adaptor, helps Syk control how the PI3K pathway works. This is important because it allows NF-кB to make COX-2 and other proinflammatory cytokines. Syk also phosphorylates LAT, which leads to the formation of a macromolecular signaling complex that allows for a wide range of downstream signalings, like PLC1 and Grb2. Activated PLC1 is important for Ca2+ responses and activation of PKCs, which are important for degranulation and the movement of cPLA2α and 5-LO to the perinuclear membrane and the direction of cPLA2α and 5-LO to the perinuclear membrane. The Grb2-mediated pathway is important for cPLA2α to be activated properly, leading to eicosanoid hormones [].
Paper: Recent Progress in Traditional Chinese Medicines and Their Mechanism in the Treatment of Allergic Rhinitis. Dehong Mao, et al. J Healthc Eng. 2022;2022:3594210. PMC9015857, F10
Pathway figure: Recent Progress in Traditional Chinese Medicines and Their Mechanism in the Treatment of Allergic Rhinitis
